enterotoxin C, staphylococcal
organism not stated, Comparative Toxicogenomics Database, MeSH C034959

Effects on cell and tissue processes:
- enterotoxin C, staphylococcal analog results in increased natural killer cell activation (PMID 27742270)
- enterotoxin C, staphylococcal analog results in increased T cell activation (PMID 27742270)
- enterotoxin C, staphylococcal results in increased T cell activation (PMID 27742270)
